Computational Model of MicroRNA Control of HIF-VEGF Pathway: Insights into the Pathophysiology of Ischemic Vascular Disease and Cancer
Computational Model of MicroRNA Control of HIF-VEGF Pathway: Insights into the Pathophysiology of Ischemic Vascular Disease and Cancer. Chen Zhao, et al. PLoS Comput Biol. 2015 Nov;11(11):e1004612. PMC4654485, F1

(A) VEGF mRNA were targeted by miRISC and inaccessible for translation in normoxia. (B) HIF-1 proteins that were stabilized in hypoxia induced let-7 biogenesis, which led to the downregulation of AGO1 mRNA, protein and miRISC formation. VEGF mRNA were desuppressed and ready for translation because of reduced miRISC activities.

Automatic matches of the figure's words to Homo sapiens gene names (unchecked): VEGFA, VEGFC, AGO1, PGF, VEGFD, VEGFB
